Caption: Proposed ZEN degradation pathway of strain MF3
Paper: A Priestia megaterium MF3 with high-efficiency zearalenone degradation: functional genomic insights and mechanistic exploration. Di Meng, et al. Front Microbiol. 2025;16(NA). PMC12259703, F5
Pathway figure: Priestia megaterium MF3 with high-efficiency zearalenone degradation: functional genomic insights and mechanistic exploration
